MNXR192100: L-pipecolate:(acceptor) 1,6-oxidoreductase

Reaction: FADH2 + 3 H(+) + L-1-piperideine-6-carboxylate = FAD + L-pipecolate
Mass and charge balanced.
EC numbers: 1.5.99.3 (L-pipecolate dehydrogenase)

The same reaction in each source database:
- KEGG R02205 (L-pipecolate:(acceptor) 1,6-oxidoreductase): L-Pipecolate + FAD <=> FADH2 + (S)-2,3,4,5-Tetrahydropyridine-2-carboxylate
- ModelSEED rxn01581 (L-Pipecolate:(acceptor) 1,6-oxidoreductase; R02205): FAD + L-Pipecolate = H+ + delta1-Piperideine-6-L-carboxylate + FADH2
- VMH LPCDH: L-pipecolic acid + Flavin adenine dinucleotide oxidized => h + Flavin adenine dinucleotide reduced + 1-piperideine-6-carboxylate
